One subsystem of Torres2019 - Contextualized P. pastoris GSMM under glucose growth and various oxygenation levels (BioModels MODEL1910040001), a genome-scale metabolic model of Komagataella pastoris: 15 reactions and 13 genes.

- H2O + Chitin (monomer) → Acetate + Chitosan in the cytosol. chitin deacetylase (EC 3.5.1.41), encoded by COBRAProtein164.
- D-Glucosamine 1-phosphate ⇌ D-Glucosamine 6-phosphate in the cytosol. phosphoglucosamine mutase (EC 5.4.2.10), no gene assigned.
- H2O + NADP + L-Glutamate 5-semialdehyde → 2 H+ + NADPH + L-Glutamate in the mitochondria. D1-pyrroline-5-carboxylate dehydrogenase, mitochondrial (EC 1.5.1.12), encoded by COBRAProtein113.
- H2O + L-Glutamine → Ammonium + L-Glutamate in the cytosol. glutaminase (EC 3.5.1.2), no gene assigned.
- H+ + L-Glutamate → CO2 + 4-Aminobutanoate in the cytosol. Glutamate Decarboxylase (EC 4.1.1.15), encoded by COBRAProtein333 or COBRAProtein332.
- 2-Oxoglutarate + 4-Aminobutanoate → L-Glutamate + Succinate semialdehyde in the cytosol. 4-aminobutyrate transaminase (EC 2.6.1.19), encoded by COBRAProtein351 or COBRAProtein350.
- H2O + L-Glutamate + NAD+ → H+ + Ammonium + 2-Oxoglutarate + NADH in the cytosol. glutamate dehydrogenase (NAD) (EC 1.4.1.2), encoded by COBRAProtein794.
- H+ + 2-Oxoglutarate + L-Glutamine + NADPH → 2 L-Glutamate + NADP in the cytosol. glutamate synthase (NADPH) (EC 1.4.1.13), encoded by COBRAProtein399.
- 2 H+ + 2-Oxoglutarate + L-Glutamine + 2 Reduced ferredoxin → 2 L-Glutamate + 2 Oxidized ferredoxin in the cytosol. L-glutamate:ferredoxin oxidoreductase (transaminating) (EC 1.4.7.1), encoded by COBRAProtein399.
- H+ + Ammonium + 2-Oxoglutarate + NADPH → H2O + L-Glutamate + NADP in the cytosol. glutamate dehydrogenase (NADP) (EC 1.4.1.4), encoded by COBRAProtein795.
- H+ + 2-Oxoglutarate + L-Glutamine + NADH → 2 L-Glutamate + NAD+ in the cytosol. glutamate synthase (NADH2) (EC 1.4.1.14), encoded by COBRAProtein399.
- H2O + NADP + Succinate semialdehyde → 2 H+ + NADPH + Succinate in the cytosol. succinate-semialdehyde dehydrogenase (NADP) (EC 1.2.1.16), encoded by COBRAProtein939.
- 2 H2O + NAD+ + 1-Pyrroline-5-carboxylate → H+ + NADH + L-Glutamate in the mitochondria. 1-pyrroline-5-carboxylate dehydrogenase, mitochondrial (EC 1.5.1.12), encoded by COBRAProtein113.
- H+ + NADPH + Oxidized glutathione → NADP + 2 Reduced glutathione in the mitochondria. glutathione oxidoreductase (EC 1.8.1.7), encoded by COBRAProtein808 or COBRAProtein807.
- H2O2 + 2 Reduced glutathione → 2 H2O + Oxidized glutathione in the mitochondria. glutathione peroxidase, mitochondria (EC 1.11.1.19), encoded by COBRAProtein808 or COBRAProtein197.

Genes: COBRAProtein164, COBRAProtein113, COBRAProtein399, COBRAProtein351, COBRAProtein350, COBRAProtein333, COBRAProtein332, COBRAProtein794, COBRAProtein795, COBRAProtein808, COBRAProtein807, COBRAProtein197, COBRAProtein939

Subsystem: Glutamate metabolism